Pathway: L-histidine biosynthesis
Organism: Thermoanaerobacter sp. (strain X514)

Class: Amino-acid biosynthesis

Sub-pathway: L-histidine from 5-phospho-alpha-D-ribose 1-diphosphate
Step 1 of 9: ATP phosphoribosyltransferase, gene hisG (Teth514_1000), UniProt B0K623, EC 2.4.2.17
  1-(5-phospho-beta-D-ribosyl)-ATP + diphosphate = 5-phospho-alpha-D-ribose 1-diphosphate + ATP [RHEA:18473]
  Location: Cytoplasm
  Evidence for the pathway: by sequence model
Step 1 of 9: ATP phosphoribosyltransferase regulatory subunit, gene hisZ (Teth514_0999), UniProt B0K622
  Location: Cytoplasm
  Function: Required for the first step of histidine biosynthesis. May allow the feedback regulation of ATP phosphoribosyltransferase activity by histidine.
  Evidence for the pathway: by sequence model
Step 4 of 9: 1-(5-phosphoribosyl)-5-[(5-phosphoribosylamino)methylideneamino] imidazole-4-carboxamide isomerase, gene hisA (Teth514_1005), UniProt B0K628, EC 5.3.1.16
  1-(5-phospho-beta-D-ribosyl)-5-[(5-phospho-beta-D-ribosylamino)methylideneamino]imidazole-4-carboxamide = 5-[(5-phospho-1-deoxy-D-ribulos-1-ylimino)methylamino]-1-(5-phospho-beta-D-ribosyl)imidazole-4-carboxamide [RHEA:15469]
  Location: Cytoplasm
  Evidence for the pathway: by sequence model
Step 5 of 9: Imidazole glycerol phosphate synthase subunit HisF, gene hisF (Teth514_1006), UniProt B0K629, EC 4.3.2.10
  5-[(5-phospho-1-deoxy-D-ribulos-1-ylimino)methylamino]-1-(5-phospho-beta-D-ribosyl)imidazole-4-carboxamide + L-glutamine = D-erythro-1-(imidazol-4-yl)glycerol 3-phosphate + 5-amino-1-(5-phospho-beta-D-ribosyl)imidazole-4-carboxamide + L-glutamate + H(+) [RHEA:24793]
  Location: Cytoplasm
  Evidence for the pathway: by sequence model
Step 6 of 9: Imidazoleglycerol-phosphate dehydratase, gene hisB (Teth514_1003), UniProt B0K626, EC 4.2.1.19
  D-erythro-1-(imidazol-4-yl)glycerol 3-phosphate = 3-(imidazol-4-yl)-2-oxopropyl phosphate + H2O [RHEA:11040]
  Location: Cytoplasm
  Evidence for the pathway: by sequence model
Step 7 of 9: Histidinol-phosphate aminotransferase, gene hisC (Teth514_1002), UniProt B0K625, EC 2.6.1.9
  L-histidinol phosphate + 2-oxoglutarate = 3-(imidazol-4-yl)-2-oxopropyl phosphate + L-glutamate [RHEA:23744]
  Cofactors: pyridoxal 5'-phosphate
  Evidence for the pathway: by sequence model
